Pathway figure: Synthesis of butyrate in E
Paper: Production and Sensing of Butyrate in a Probiotic E. coli Strain. Yanfen Bai, et al. Int J Mol Sci. 2020 May;21(10):3615. PMC7279287, F1
Text mining of the figure suggests these Homo sapiens genes: C5, FAS, HBD
Text mining of the figure suggests these Mus musculus genes: oh, Fas, Hc

Caption: Synthesis of butyrate in E. coli Nissle 1917 (EcN). (A) Butyrate production mediated by using E. coli native type II fatty acid biosynthetic pathway (FAS II). (B) Gas chromatography (GC) profile of fermentation broth of wild type (WT) EcN strain (YF001) cultured under both aerobic and anaerobic conditions. (C) Construction of C4 chassis strain by disruption of byproduct-competitive pathways and introduction of semiheterologous pathway. Purple box indicates the heterologous genes expressed. (D) Gas chromatography (GC) profile of the engineered EcN strains YF005, YF006, and YF007. The C4 peak was further verified by mass spectrometry (MS). (E) C4 distribution in the engineered strain YF007.
